# WNT1
Organism: Homo sapiens
Identifier: P04628
Protein name: Proto-oncogene Wnt-1

Regulation collected from pathway and interaction resources:
SFRP1 (Secreted frizzled-related protein 1) activates (majority of sources) or inhibits WNT1 [CancerCellMap, CellChatDB-cofactors, CellPhoneDB, Cui2007, HPRD, NetPath, SIGNOR, SPIKE, SignaLink3, Wang; PMID 10523516, 10347172, 18988627, 21071413, 23331499]
SIX3 (Homeobox protein SIX3) inhibits WNT1 [ACSN, SPIKE; PMID 12050133, 20710043, 20925119, 20682799]
DKK1 (Dickkopf-related protein 1) inhibits WNT1 [ACSN, CellChatDB-cofactors, Cui2007, Wang; PMID 11448771, 17804805, 22807036]
TLE1 (Transducin-like enhancer protein 1) acts on WNT1 [ACSN; PMID 12050133, 20710043, 20925119]
TLE5 (TLE family member 5) acts on WNT1 [ACSN; PMID 12050133, 20710043, 20925119]
FRZB (Secreted frizzled-related protein 3) activates (majority of sources) or inhibits WNT1 [CellChatDB-cofactors, CellPhoneDB, SIGNOR, SignaLink3; PMID 9326585, 23331499]
MTA1 (Metastasis-associated protein MTA1) activates WNT1 [SPIKE; PMID 20682799]
NOTCH1 (Neurogenic locus notch homolog protein 1) activates WNT1 [SPIKE; PMID 18495817]
PORCN (Protein-serine O-palmitoleoyltransferase porcupine) activates WNT1 [CellChatDB-cofactors, HPRD, Wang; PMID 10866835]
RSPO1 (R-spondin-1) activates WNT1 [CellChatDB-cofactors, NetPath; PMID 17976036]
RSPO2 (R-spondin-2) activates WNT1 [CellChatDB-cofactors, NetPath; PMID 17976036]
RSPO3 (R-spondin-3) activates WNT1 [CellChatDB-cofactors, NetPath; PMID 17976036]
RYK (Inactive tyrosine-protein kinase RYK) acts on WNT1 [Cui2007, HPMR, HPRD, NetPath, PhosphoPoint, SPIKE, Wang; PMID 15454084]
SFRP2 (Secreted frizzled-related protein 2) inhibits WNT1 [CellChatDB-cofactors, CellPhoneDB, HPRD, SPIKE, Wang; PMID 10654605]
Signalling regulators without a cited paper, each inhibits WNT1: CER1, WIF1 [CellChatDB-cofactors, CellPhoneDB, Cui2007, Wang]; DKK2, DKK4, DRAXIN, IGFBP4, NOTUM, SERPINF1, SOST, SOSTDC1 [CellChatDB-cofactors]; SFRP4, SFRP5 [CellChatDB-cofactors, CellPhoneDB, Wang]
Signalling regulators without a cited paper, each activates WNT1: CLTC, CSNK2A1, DCP1A, LRP1, NR0B1 [Cui2007, Wang]; CSNK1A1, GLI1, GLI2, GLI3, GSK3A, GSK3B [Wang]; RSPO4 [CellChatDB-cofactors]; SDC1 [KEGG]
LMX1B (LIM homeobox transcription factor 1-beta) induces transcription of WNT1 [ExTRI, GOA; PMID 18522499, 24431302]
ERG (Transcriptional regulator ERG) induces transcription of WNT1 [Pavlidis2021, SIGNOR; PMID 23913826]
LMX1A (LIM homeobox transcription factor 1-alpha) induces transcription of WNT1 [GOA; PMID 19951692]
NFKB1 (Nuclear factor NF-kappa-B p105 subunit) induces transcription of WNT1 [ExTRI, NTNU.Curated; PMID 18461473]
PGR (Progesterone receptor) induces transcription of WNT1 [ExTRI, KEGG, KEGG-MEDICUS, NTNU.Curated; PMID 23921636]
YY1 (Transcriptional repressor protein YY1) represses transcription of WNT1 [ExTRI, NTNU.Curated; PMID 22046489]
hsa-miR-34a targets the mRNA of WNT1 [miR2Disease, miRTarBase, miRecords; PMID 19336450, 19398721, 28199987]
hsa-miR-122a;hsa-miR-122 targets the mRNA of WNT1 [miRTarBase; PMID 22276989, 27687586]
hsa-miR-148a targets the mRNA of WNT1 [miRTarBase; PMID 26707142, 28199399]
hsa-let-7e-5p targets the mRNA of WNT1 [miRTarBase, miRecords; PMID 19398721]
hsa-miR-148b targets the mRNA of WNT1 [ncRDeathDB; PMID 25627001]
hsa-miR-148b-5p targets the mRNA of WNT1 [ncRDeathDB; PMID 25627001]
hsa-miR-152-3p targets the mRNA of WNT1 [miRTarBase; PMID 24416131]
hsa-miR-200b-3p targets the mRNA of WNT1 [miRTarBase; PMID 23851184]
hsa-miR-22-3p targets the mRNA of WNT1 [miRTarBase; PMID 23851184]
hsa-miR-762 targets the mRNA of WNT1 [miRTarBase; PMID 34092606]
microRNAs without a cited paper, each targets the mRNA of WNT1: hsa-miR-21 [miR2Disease]
Binding partners, no direction known: AR [Cui2007, Wang]; AXIN1 [ACSN, Wang; PMID 10428961, 8666229]; ID2 [Cui2007, Wang]; PLSCR1 [Cui2007, Wang]; PSMD4 [Cui2007, Wang]; TMEM37 [KEGG]

Intercellular roles and location: adhesion, ecm, extracellular, intracellular, ligand, matrix adhesion, secreted
SIGNOR pathways: Colorectal Carcinoma; GPCR_CRC; WNT Signaling
NetPath pathways: Notch; Wnt
SignaLink pathways: WNT